Ortholog: DNA replication licensing factor MCM3
KEGG ortholog K02541
Symbol: MCM3
EC: 5.6.2.3

Pathways
- DNA replication (map03030)
- Homologous recombination (map03440)
- Cell cycle (map04110)
- Cell cycle - yeast (map04111)
- Meiosis - yeast (map04113)

Functional classification
- KEGG Orthology (KO) > Brite Hierarchies > Protein families: genetic information processing > DNA replication proteins
- KEGG Orthology (KO) > Brite Hierarchies > Protein families: genetic information processing > Chromosome and associated proteins
- Enzymes > 5. Isomerases > 5.6  Isomerases altering macromolecular conformation > 5.6.2  Enzymes altering nucleic acid conformation > 5.6.2.3  DNA 5'-3' helicase
- DNA replication proteins > Eukaryotic type > DNA Replication Initiation Factors > pre-RC (pre-replication complex)
- Chromosome and associated proteins > Eukaryotic type > Centrosome formation proteins > Other centrosome associated proteins

Genes in model organisms
- Homo sapiens (human): MCM3
- Mus musculus (house mouse): Mcm3
- Drosophila melanogaster (fruit fly): Mcm3
- Caenorhabditis elegans (nematode): mcm-3
- Saccharomyces cerevisiae (budding yeast): MCM3
- Arabidopsis thaliana (thale cress): MCM3
- Rattus norvegicus (rat): Mcm3
- Danio rerio (zebrafish): mcm3l, mcm3
- Schizosaccharomyces pombe (fission yeast): mcm3
- Oryza sativa japonica (Japanese rice): MCM3

Cross-references
- COG: COG1241
- GO: 0042555

References
- Stuermer A et al. Mouse pre-replicative complex proteins colocalise and interact with the centrosome. Eur J Cell Biol 86:37-50 (2007) doi:10.1016/j.ejcb.2006.09.002
- Li J et al. Phosphorylation of MCM3 protein by cyclin E/cyclin-dependent kinase 2 (Cdk2) regulates its function in cell cycle. J Biol Chem 286:39776-85 (2011) doi:10.1074/jbc.M111.226464
